Class: G protein-coupled receptor

Members:
- GPR156: GPR156 (G protein-coupled receptor 156)
- GPR158: GPR158 (G protein-coupled receptor 158)
- GPR179: GPR179 (G protein-coupled receptor 179)
- GPRC5A: GPRC5A (G protein-coupled receptor class C group 5 member A)
- GPRC5B: GPRC5B (G protein-coupled receptor class C group 5 member B)
- GPRC5C: GPRC5C (G protein-coupled receptor class C group 5 member C)
- GPRC5D: GPRC5D (G protein-coupled receptor class C group 5 member D)
- GPRC6: GPRC6A (G protein-coupled receptor class C group 6 member A)

Target family: Class C Orphans